cldn15a (ZFIN:ZDB-GENE-040426-1305)
Organism: Danio rerio
Type: Gene Ontology causal activity model

Annotated activities:
- cldn15a acts causally upstream of or within tube formation [PMID 17632505]
- cldn15a acts causally upstream of or within digestive tract morphogenesis [PMID 17632505]
Other statements:
- cldn15a (located in bicellular tight junction) [PMID 17632505]
- cldn15a (located in cell-cell junction) [PMID 17632505]